Relations of Homo sapiens GNE in Recon X, through Pathway Commons
Pathway Commons derived these pairs by rule from the database's reactions. Any PMIDs belong to those reactions, and may not test the pair.

GNE catalyses a step that follows the step catalysed by ABTB2 [PMID 1657986, 4310599, 11278832, 12054464]; ALDH1A3 [PMID 4310599, 11078702, 11278832]; ALDH3A1 [PMID 4310599, 11078702, 11278832]; ALDH3B1 [PMID 4310599, 11078702, 11278832]; ALDH3B2 [PMID 4310599, 11078702, 11278832]; AQP8 [PMID 4310599, 11278832, 15749715]; CA1 [PMID 4310599, 7574487, 11101628, 11172051, 11278832, 11676494 and 1 more]; CA12 [PMID 4310599, 7574487, 11101628, 11172051, 11278832, 11676494 and 1 more]; CA13 [PMID 4310599, 7574487, 11101628, 11172051, 11278832, 11676494 and 1 more]; CA2 [PMID 4310599, 7574487, 11101628, 11172051, 11278832, 11676494 and 1 more]; CA3 [PMID 4310599, 7574487, 11101628, 11172051, 11278832, 11676494 and 1 more]; CA4 [PMID 4310599, 7574487, 11101628, 11172051, 11278832, 11676494 and 1 more]; CA7 [PMID 4310599, 7574487, 11101628, 11172051, 11278832, 11676494 and 1 more]; CA9 [PMID 4310599, 7574487, 11101628, 11172051, 11278832, 11676494 and 1 more]; CAT [PMID 1657986, 4310599, 11278832, 12054464]; GALE [PMID 10330343, 10431835]; ITPA [PMID 4310599, 10727395, 11278832]; NME1 [PMID 4310599, 11278832]; NME2 [PMID 4310599, 11278832]; NME3 [PMID 4310599, 11278832]; NME6 [PMID 4310599, 11278832]; RENBP [PMID 10330343, 10431835, 11308027, 12499362]; SLC35D2 [PMID 10330343, 10431835, 15082721, 15607426]; SLC5A1 [PMID 2490366, 4310599, 8063771, 11024018, 11034615, 11278832 and 1 more]; UAP1 [PMID 7252518, 8025165, 9603950, 10330343, 10334995, 10431835 and 7 more].
GNE catalyses a step that follows the step catalysed by UAP1L1 [PMID 9603950, 10330343, 10431835].
GNE catalyses a step that precedes the step catalysed by AKR1A1 [PMID 4310599, 11278832, 12009299, 12669231]; AKR1B1 [PMID 4310599, 11278832, 12009299, 12669231]; CMPK1 [PMID 10330343, 10431835, 10462544, 11912132]; GMPR [PMID 4310599, 8188226, 11278832, 12009299]; GMPR2 [PMID 4310599, 8188226, 11278832, 12009299]; GUK1 [PMID 4310599, 11278832]; NAGK [PMID 10330343, 10431835, 11308027]; NANS [PMID 7252518, 10330343, 10334995, 10431835, 10749855, 11308027 and 6 more]; NME1 [PMID 9924799, 10330343, 10431835]; NME2 [PMID 9924799, 10330343, 10431835]; NME3 [PMID 10330343, 10431835]; NME6 [PMID 10330343, 10431835]; NT5C2 [PMID 4310599, 8450671, 11278832]; RENBP [PMID 10330343, 10431835, 12499362]; RRM1 [PMID 10330343, 10431835, 14729598, 16376858]; RRM2 [PMID 10330343, 10431835, 14729598, 16376858]; SI [PMID 10330343, 10431835, 11945275].
GNE controls consumption of GTP(4-) [PMID 4310599, 11278832]; UDP-N-acetyl-alpha-D-glucosamine(2-) [PMID 7252518, 10330343, 10334995, 10431835, 11528398, 11916006 and 4 more]; aldehydo-N-acetyl-D-mannosamine [PMID 7252518, 10330343, 10334995, 10431835, 11308027, 11528398 and 5 more]; water [PMID 4310599, 11278832].
GNE controls production of N-acetyl-D-mannosamine 6-phosphate(2-) [PMID 10330343, 10431835, 11308027]; UDP(3-) [PMID 7252518, 10330343, 10334995, 10431835, 11528398, 11916006 and 4 more]; aldehydo-N-acetyl-D-mannosamine [PMID 7252518, 10330343, 10334995, 10431835, 11528398, 11916006 and 4 more]; guanosine 5'-monophosphate(2-) [PMID 4310599, 11278832].